Reaction: alpha-D-glucosamine 6-phosphate + ADP = beta-D-glucosamine + ATP
Mass and charge balanced.

The same reaction in each source database:
- BiGG: ADP C10H12N5O10P2 + D-Glucosamine 6-phosphate + H+ = ATP C10H12N5O13P3 + D-Glucosamine
- KEGG: ATP + D-Glucosamine <=> ADP + D-Glucosamine 6-phosphate
- MetaCyc: D-glucosamine + ATP => D-glucosamine 6-phosphate + ADP + H+
- Rhea: D-glucosamine + ATP = D-glucosamine 6-phosphate + ADP + H(+)
- SABIO-RK: ATP + D-Glucosamine = ADP + D-Glucosamine 6-phosphate
- ModelSEED: ATP + GLUM = ADP + H+ + D-Glucosamine phosphate
- ModelSEED: ATP + beta-D-Glucosamine = ADP + H+ + D-Glucosamine phosphate
- VMH: ATP + D-Glucosamine => h + ADP + D-Glucosamine 6-phosphate

Names: Hexokinase (D-glucosamine:ATP); ATP:D-glucosamine 6-phosphotransferase; ATP:2-amino-2-deoxy-D-glucose-6-phosphotransferase; ATP:D-glucosamine phosphotransferase; R01961; aminodeoxyglucose kinase; glucosamine kinase; glucosamine kinase (phosphorylating); GLUCOSAMINE-KINASE-RXN.c; rxn680_m; rxn680_p; hexokinase; glucokinase
EC numbers: 2.7.1.1 (hexokinase); 2.7.1.2 (glucokinase); 2.7.1.8 (glucosamine kinase)
Source identifiers: BiGG HEX10, KEGG R01961, MetaCyc GLUCOSAMINE-KINASE-RXN, Rhea 10948, SABIO-RK 2008, ModelSEED rxn01439, ModelSEED rxn15284, ModelSEED rxn19800, ModelSEED rxn31934, ModelSEED rxn31936, VMH HEX10
MetaNetX MNXR145193
